MNXR164042: reaction in the MetaNetX namespace

Reaction: a [3-mercaptopyruvate sulfurtransferase]-L-cysteine + an [L-cysteine desulfurase]-S-sulfanyl-L-cysteine = a [3-mercaptopyruvate sulfurtransferase]-S-sulfanyl-L-cysteine + an [L-cysteine desulfurase]-L-cysteine
Mass and charge balanced.
Compounds:
- a [3-mercaptopyruvate sulfurtransferase]-L-cysteine (MNXM1089836; metacycM:TUM1-L-cysteine), C3H5NOS*2, charge 0, SMILES [*]N[C@@H](CS)C([*])=O
- an [L-cysteine desulfurase]-S-sulfanyl-L-cysteine (MNXM146527; metacycM:L-Cysteine-Desulfurase-persulfide), C3H5NOS2*2, charge 0, SMILES [*]N[C@@H](CSS)C([*])=O
- a [3-mercaptopyruvate sulfurtransferase]-S-sulfanyl-L-cysteine (MNXM1089837; metacycM:TUM1-S-sulfanylcysteine), C3H5NOS2*2, charge 0, SMILES [*]N[C@@H](CSS)C([*])=O
- an [L-cysteine desulfurase]-L-cysteine (MNXM146528; metacycM:Cysteine-Desulfurase-L-cysteine), C3H5NOS*2, charge 0, SMILES [*]N[C@@H](CS)C([*])=O
EC numbers: 2.8.1

The same reaction in each source database:
- MetaCyc RXN-18705: an [L-cysteine desulfurase]-S-sulfanyl-L-cysteine + a [3-mercaptopyruvate sulfurtransferase]-L-cysteine => an [L-cysteine desulfurase]-L-cysteine + a [3-mercaptopyruvate sulfurtransferase]-S-sulfanyl-L-cysteine
